MNXR163586: 11-hydroxyferruginol,[reduced NADPH---hemoprotein reductase]:oxygen oxidoreductase (11-hydroxysugiol forming)

Reaction: 2 [Reduced NADPH---hemoprotein reductase] + 2 O2 + 11-hydroxyferruginol = 2 [Oxidized NADPH---hemoprotein reductase] + 11-hydroxysugiol + 3 H2O
Not balanced or not checked.
EC numbers: 1.14.14.65 (sugiol synthase)

The same reaction in each source database:
- KEGG R11990 (11-hydroxyferruginol,[reduced NADPH---hemoprotein reductase]:oxygen oxidoreductase (11-hydroxysugiol forming)): 11-Hydroxyferruginol + 2 [Reduced NADPH---hemoprotein reductase] + 2 Oxygen <=> 11-Hydroxysugiol + 2 [Oxidized NADPH---hemoprotein reductase] + 3 H2O
